Candidate Homo sapiens genes, from OCR of the figure and alias matching: PTEN, IRS1, PDK1

Caption: Interaction between AMPK and AKT on the phosphorylation: Growth factor activates TKR and promotes the activation of AKT via IRS1/PI3K/PDK1 signaling. Activated AKT phosphorylates AMPKα on Ser-485/491, preventing the active site Thr-172 to get access to LKB1 or CaMMK. AMPK phosphorylates IRS1 at Ser-794 and inhibits AKT signaling. AMPK activated by AICAR or phenformin dephosphorylates Ser-473 and Thr-308 of AKT, inhibiting AKT activity
Paper: ROS signaling under metabolic stress: cross-talk between AMPK and AKT pathway. Yang Zhao, et al. Mol Cancer. 2017;16:79. PMC5390360, F4
Pathway figure: Interaction between AMPK and AKT on the phosphorylation: Growth factor activates TKR and promotes the activation of AKT via IRS1/PI3K/PDK1 signaling
